2-(glutathion-S-yl)-hydroquinone (cpd32377) in ModelSEED biochemistry

formula C16H20N3O8S, charge -1, mass 414.409; SMILES [NH3+][C@@H](CCC(=O)N[C@@H](CSc1cc(O)ccc1O)C(=O)NCC(=O)[O-])C(=O)[O-]; InChIKey PBSYQNUIZQXWAE-UWVGGRQHSA-M

Synonyms: (2S)-2-azaniumyl-5-({(2R)-1-[(carboxylatomethyl)amino]-3-[(2,5-dihydroxyphenyl)sulfanyl]-1-oxopropan-2-yl}amino)-5-oxopentanoate; 2-(glutathion-S-yl)hydroquinone(1-); 2-(glutathione-S-yl)-hydroquinone; GS-HQ; GS-hydroquinone; S-(2,5-dihydroxyphenyl)glutathione(1-)

MetaCyc CPD-19760; ChEBI 134616

Formed in:
- Quinol => GSH + 2-(glutathion-S-yl)-hydroquinone (rxn48444)
Consumed in:
- GSH + 2-(glutathion-S-yl)-hydroquinone <=> Oxidized glutathione + Quinol (rxn53225)